Reaction: C00369_biomass [side 1] = Starch [side 2]
Not balanced or not checked. Transport between compartments.
Compounds:
- C00369_biomass (MNXM496868; seedM:cpd29908)
- Starch (MNXM725905; seedM:cpd11657)

The same reaction in each source database:
- ModelSEED: Starch [inside] = C00369_biomass [outside]

Names: Bc4

Source identifiers: ModelSEED rxn31640
MetaNetX MNXR179955
